translation initiation factor 1
KEGG ortholog K03113
Symbol: EIF1, SUI1

Functional classification:
- KEGG Orthology (KO) > Brite Hierarchies > Protein families: genetic information processing > Translation factors
- Translation factors > Eukaryotic type > Initiation factors > eIF-1

Genes in model organisms:
- Homo sapiens (human): EIF1, EIF1B
- Mus musculus (house mouse): Gm31332, Gm10157, Eif1, Eif1-ps3, Gm5471, Gm6155, Eif1b
- Drosophila melanogaster (fruit fly): eIF1
- Caenorhabditis elegans (nematode): eif-1
- Saccharomyces cerevisiae (budding yeast): SUI1
- Arabidopsis thaliana (thale cress): AT1G54290, AT4G27130, AT5G54760, AT5G54940
- Escherichia coli K-12 MG1655: yciH
- Rattus norvegicus (rat): 100359700, 102551744, 120094208, 134486325, Eif1, Eif1b, Eif1l1
- Danio rerio (zebrafish): eif1, eif1b
- Schizosaccharomyces pombe (fission yeast): sui1
- Oryza sativa japonica (Japanese rice): 4324136, 4339216, GOS2
- Pseudomonas aeruginosa PAO1: PA4840
- Synechocystis sp. PCC 6803: sll0546

Cross-references:
- COG: COG0023
- GO: 0003743

References:
- Ivanov IP et al. Initiation context modulates autoregulation of eukaryotic translation initiation factor 1 (eIF1). Proc Natl Acad Sci U S A 107:18056-60 (2010) doi:10.1073/pnas.1009269107
